MNXR129704: beta-galactosidase

Reaction: beta-D-galactose + pyridine = Pyridyl-beta-D-galactopyranoside + H2O
Not balanced or not checked.
Compounds:
- beta-D-galactose (MNXM112; chebi:27667), C6H12O6, charge 0, SMILES OC[C@H]1O[C@@H](O)[C@H](O)[C@@H](O)[C@H]1O
- pyridine (MNXM1292; chebi:16227), C5H5N, charge 0, SMILES C1=CC=NC=C1
- Pyridyl-beta-D-galactopyranoside (MNXM168945; sabiorkM:25308)
- H2O (WATER; mnx:WATER), H2O, charge 0, SMILES [H]O[H]
EC numbers: 3.2.1.23 (beta-galactosidase)

The same reaction in each source database:
- SABIO-RK 10423: H2O + Pyridyl-beta-D-galactopyranoside = beta-D-Galactose + Pyridine
